Pathway figure: Function of the MAPK Signaling Pathway in Cardiac Hypertrophy
Paper: The Role of the MAPK Signaling Pathway in Cardiovascular Disease: Pathophysiological Mechanisms and Clinical Therapy. Xueyang Wang, et al. Int J Mol Sci. 2025 Mar;26(6). PMC11942496, F3
Automatic matches of the figure's words to Homo sapiens gene names (unchecked): BMP7, MAP2K3, MTOR

Caption: The Function of the MAPK Signaling Pathway in Cardiac Hypertrophy. This figure depicts the function of the MAPK signaling pathway in cardiac hypertrophy. MAP2K3 stimulates p38 MAPK, facilitating TGF-β-dependent pro-fibrotic and hypertrophic gene expression, whereas ATF3 modulates this process in cardiac fibroblasts. ERK, regulated by BMP-7 and recombinant agrin, facilitates myocardial cell proliferation and regeneration. The MAPK/ERK-mTOR axis regulates autophagy, and its dysfunction results in hypertrophic cardiomyopathy. This underscores the dual function of MAPK in pathological remodeling and cardiac healing. Different colors mean different signaling factors groups of different hypertrophic mechanisms. The colored arrows mean enhancement or stimulation, and the dark arrows with +/- mean promotion/inhibition
